Reaction: 2-deoxy-D-ribose-5-phosphate acetaldehyde-lyase (D-glyceraldehyde-3-phosphate-forming)
KEGG reaction R01066

Equation
2-Deoxy-D-ribose 5-phosphate <=> D-Glyceraldehyde 3-phosphate + Acetaldehyde

Compounds
Acetaldehyde (C00084, C2H4O)
D-Glyceraldehyde 3-phosphate (C00118, C3H7O6P)
2-Deoxy-D-ribose 5-phosphate (C00673, C5H11O7P)

Substrate-product pairs
Acetaldehyde / 2-Deoxy-D-ribose 5-phosphate (RC00436)
D-Glyceraldehyde 3-phosphate / 2-Deoxy-D-ribose 5-phosphate (RC00437)

Pathways
Pentose phosphate pathway (map00030)
Metabolic pathways (map01100)

Enzymes
deoxyribose-phosphate aldolase (EC 4.1.2.4)

Orthologs
deoxyribose-phosphate aldolase (deoC, DERA, K01619): human DERA; E. coli deoC

Cross-references
RHEA: 12824
